Reaction class: C3b-C5a:*-O5a:N3a+R-N1a+R; N3a-N1a:*-*:C3b-C5a
KEGG reaction class RC00792 (atom-type changes at the reaction centre, the different atoms and the matched atoms)

## Substrate-product pairs
* Nitrile / Monocarboxylic acid amide

## Reactions
* Monocarboxylic acid amide <=> Nitrile + H2O (R02828)

## Orthologs
* nitrile hydratase subunit alpha [EC:4.2.1.84] (K01721)
